Pathway figure: Topography of ANF-RGC
Paper: Atrial natriuretic factor receptor guanylate cyclase, ANF-RGC, transduces two independent signals, ANF and Ca2+. Teresa Duda, et al. Front Mol Neurosci. 2014;7:17. PMC3955944, FIGURE 3

Caption: (A) Topography of ANF-RGC. The dashed lines on the right show the boundaries of: LS, leader sequence; ExtD, extracellular domain; TM, transmembrane domain; ICD, intracellular domain. The functional domains in ICD, their names and the aa constituting their boundaries are indicated at the left: JMD, juxtamembrane domain; ARM, the ATP regulated module; SHD-signaling helix domain; CCD-core catalytic domain. The site targeted by NCδ (encircled) is within CCD. (B) The signaling pathways of ANF and of NCδ are independent. The trajectory of the ANF pathway is in red dashed arrow. From the ExtD, it passes through the TM, ARM and SHD in its course to CCD. The trajectory of the NCδ pathway (in blue dashed arrow) is within the CCD. The CCD exists as an antiparallel homodimer (reproduced with permission from ref. ).
